MNXR103337: Putrescine Transaminase

Reaction: putrescine (MNXM118) + 2-oxoglutarate (MNXM1368744) = 4-aminobutanal (MNXM422) + L-glutamate (MNXM741173)
Mass and charge balanced.
EC numbers: 2.6.1.29 (diamine transaminase); 2.6.1.82 (putrescine--2-oxoglutarate transaminase)

The same reaction in each source database:
- BiGG PTRCTA (Putrescine Transaminase): 4-Aminobutanal + L-Glutamate = 2-Oxoglutarate + Putrescine
- KEGG R01155 (putrescine:2-oxoglutarate aminotransferase): Putrescine + 2-Oxoglutarate <=> 4-Aminobutyraldehyde + L-Glutamate
- MetaCyc PUTTRANSAM-RXN: putrescine + 2-oxoglutarate <=> 4-aminobutanal + L-glutamate
- Rhea 23816: putrescine + 2-oxoglutarate = 4-aminobutanal + L-glutamate
- ModelSEED rxn00856 (putrescine:2-oxoglutarate aminotransferase; Putrescine Transaminase; R01155): 2-Oxoglutarate + Putrescine = L-Glutamate + 4-Aminobutanal
- ModelSEED rxn07225 (diamine:2-oxoglutarate aminotransferase; R07275): 2-Oxoglutarate + alpha,omega-Diamine = L-Glutamate + omega-Aminoaldehyde
- VMH PTRCTA: 2-Oxoglutarate + Putrescine => L-glutamate + 4-Aminobutanal
